Retinaldehyde
Mus musculus, Comparative Toxicogenomics Database, MeSH D012172

Retinaldehyde results in increased expression of mRNA:
- Hoxa1 (PMID 27532513)

Interactions in context:
- ABCA4 protein affects the transport of Retinaldehyde (PMID 16968212)
- AKR1B7 protein results in increased metabolism of Retinaldehyde (PMID 21329680)
- DHRS4 protein results in increased reduction of Retinaldehyde (PMID 12680773)
- RDH10 protein results in increased chemical synthesis of Retinaldehyde (PMID 17473173)
- RDH5 protein results in increased chemical synthesis of Retinaldehyde (PMID 16968212)
- [13,17,21-trimethyldocosa-12,16,20-trien-11-one binds to and results in decreased activity of RPE65 protein] which results in decreased abundance of Retinaldehyde (PMID 16411761)
- [3,7,11-trimethyldodeca-2,6,10-trienoic acid hexadecylamide binds to and results in decreased activity of RPE65 protein] which results in decreased abundance of Retinaldehyde (PMID 16411761)
- [Isotretinoin binds to and results in decreased activity of RPE65 protein] which results in decreased abundance of Retinaldehyde (PMID 16411761)
- Retinaldehyde inhibits the reaction [RPE65 exon mutant form results in decreased uptake of Manganese] (PMID 19060264)
- RPE65 protein results in increased chemical synthesis of Retinaldehyde (PMID 16026160)
- RPE65 protein results in increased metabolism of Retinaldehyde (PMID 17251447)

Effects on cell and tissue processes:
- [[Benzo(a)pyrene co-treated with 4-(N-methyl-N-nitrosamino)-1-(3-pyridyl)-1-butanone] affects metabolic process] which affects the abundance of Retinaldehyde, in Feces (PMID 33939976)
- [Cisplatin affects retinol metabolic process] which affects the abundance of Retinaldehyde, in Serum (PMID 35447140)
- Omeprazole affects the reaction [[Cisplatin affects retinol metabolic process] which affects the abundance of Retinaldehyde], in Serum (PMID 35447140)
